Reaction catalysed:
- glyoxylate + L-serine = 3-hydroxypyruvate + glycine
Rhea reactions: glyoxylate + L-serine = 3-hydroxypyruvate + glycine (RHEA:19125)
Cofactors recorded on its proteins: pyridoxal 5'-phosphate (5)
Pathways recorded on its proteins:
- One-carbon metabolism; formaldehyde assimilation via serine pathway (2)

Swiss-Prot proteins (5 in 5 organisms):
- Arabidopsis thaliana (Mouse-ear cress): AGT1 (Q56YA5)
- Hyphomicrobium methylovorum: sgaA (O08374)
- Methylorubrum extorquens (strain ATCC 14718 / DSM 1338 / JCM 2805 / NCIMB 9133 / AM1) (Methylobacterium extorquens): sgaA (P55819)
- Triticum aestivum (Wheat): P84188
- Zea mays (Maize): P84187

This is EC 2.6.1.45, serine--glyoxylate transaminase.
Other names: serine--glyoxylate aminotransferase; SGAT
Class: Transferases (EC 2.-.-.-) > Transferring nitrogenous groups (EC 2.6.-.-) > Transaminases (EC 2.6.1.-)
